dme-miR-2b-3p
Drosophila melanogaster, miRTarBase

Content: experimentally tested microRNA to target interactions; genes are those of the organism named

Repressed targets with strong evidence (2):
- grim (grim): GFP reporter assay (site GCUCAAUCAAAGCGCAUUGUGAUU); PMID 15723116
- skl (sickle): GFP reporter assay (site ggcuccuaaaagcgcaacuugugauu, ACUUUGGAUAAGCGCAAAUGUGAUA); GFP reporter assay, In situ hybridization, Luciferase reporter assay, Northern blot (site AACUUAAGCACCAACUAAGGCUCCUAAAAGCGCAACUUGUGAUUACUUUACGUUGG, AAAACUUUGGAUAAGCGCAAAUGUGAUAAAUAAUUUUGCUAAAAAAA); PMID 15723116, 15989958
